Reaction: (24S)-hydroxycholesterol + NADP(+) + H2O = H(+) + cholesterol + O2 + NADPH
Mass and charge balanced.
Compounds:
- (24S)-hydroxycholesterol (MNXM1103818; chebi:34310), C27H46O2, charge 0, SMILES CC(C)[C@@H](O)CC[C@@H](C)[C@H]1CC[C@H]2[C@@H]3CC=C4C[C@@H](O)CC[C@]4(C)[C@H]3CC[C@]12C
- NADP(+) (MNXM5; chebi:58349), C21H25N7O17P3, charge -3, SMILES NC(=O)C1=CC=C[N+]([C@@H]2O[C@H](COP(=O)([O-])OP(=O)([O-])OC[C@H]3O[C@@H](N4C=NC5=C4N=CN=C5N)[C@H](OP(=O)([O-])[O-])[C@@H]3O)[C@@H](O)[C@H]2O)=C1
- H2O (WATER; mnx:WATER), H2O, charge 0, SMILES [H]O[H]
- H(+) (MNXM1; mnx:PROTON), H, charge 1, SMILES [H+]
- cholesterol (MNXM726122; chebi:16113), C27H46O, charge 0, SMILES CC(C)CCC[C@@H](C)[C@H]1CC[C@H]2[C@@H]3CC=C4C[C@@H](O)CC[C@]4(C)[C@H]3CC[C@]12C
- O2 (MNXM735438; chebi:15379), O2, charge 0, SMILES O=O
- NADPH (MNXM738702; chebi:57783), C21H26N7O17P3, charge -4, SMILES NC(=O)C1=CN([C@@H]2O[C@H](COP(=O)([O-])OP(=O)([O-])OC[C@H]3O[C@@H](N4C=NC5=C4N=CN=C5N)[C@H](OP(=O)([O-])[O-])[C@@H]3O)[C@@H](O)[C@H]2O)C=CC1

The same reaction in each source database:
- BiGG: H2O H2O + Nicotinamide adenine dinucleotide phosphate + 24-Hydroxycholesterol = H+ + Nicotinamide adenine dinucleotide phosphate - reduced + O2 O2 + Chsterol c
- ModelSEED: NADPH + O2 + H+ + Cholesterol = H2O + NADP + Cerebrosterol
- VMH: O2 + h + Nicotinamide adenine dinucleotide phosphate - reduced + cholesterol => Water + Nicotinamide adenine dinucleotide phosphate + (24S)-24-hydroxycholesterol

Names: Cholesterol 24-Hydroxylase; Cytochrome P450, family 46, subfamily A, polypeptide 1; cholesterol,NADPH:oxygen oxidoreductase (24-hydroxylating); CYP46; CYP46A1; R07207; cholesterol 24-hydroxylase; cholesterol 24-monooxygenase; cholesterol 24S-hydroxylase; cytochrome P450 46A1
EC numbers: 1.14.13.98 (Transferred entry: 1.14.14.25)
Source identifiers: BiGG HMR_1735, BiGG P45046A1r, ModelSEED rxn04986, VMH HMR_1735, VMH P45046A1r
MetaNetX MNXR189768
